Organism: Homo sapiens

Components:
- BMI1 (Polycomb complex protein BMI-1, UniProt P35226)
- RING1 (E3 ubiquitin-protein ligase RING1, UniProt Q06587)
- CBX2 (Chromobox protein homolog 2, UniProt Q14781)
- PHC2 (Polyhomeotic-like protein 2, UniProt Q8IXK0)

EC: 2.3.2.27
Evidence: biological system reconstruction evidence based on inference from background scientific knowledge used in manual assertion (ECO:0005547)
References: PMID 22325352, PMID 28087428, PMID 34009336, PMID 34680880

Complex: Polycomb repressive complex 1, RING1-PCGF4-CBX2-PHC2 variant
Complex Portal accession: CPX-7502
Also called: Canonical PRC1 complex; cPRC1.4 complex; RING1A-BMI1-CBX2-PHC2 complex

E3 ubiquitin-protein ligase that acts as a transcriptional repressor by mediating the monoubiquitination of Lys-119 of histone H2A, compacting chromatin, stalling RNA polymerase II and transcriptionally silencing genes critical for development. CBX2 stably binds to mitotic chromosomes, recruiting the canonical PRC1 components and this may be involved in chromosomal segregation and instability. CBX2 may recognize H3K27me3 in the chromatin but this may not be the main driver of its interaction with chromatin.

Properties: The RING1 and PCGF component associate through extensive contacts between partially hydrophilic surfaces of their RING fingers, forming a heterodimeric RING ubiquitin ligase. The Ub-like motif in RING1 binds the CBX protein. Ub-like motifs of PCGF2/4 proteins bind PHC family members. PRC1 aggregates may form in a cooperativity-driven, hierarchical manner, for example through heterodimerization of RING1-RING2. MBT domain (IPR004092) proteins are often found associated with these complexes.

Gene Ontology: chromatin (GO:0000785); heterochromatin formation (GO:0031507); PRC1 complex (GO:0035102); negative regulation of DNA-templated transcription (GO:0045892); histone ubiquitin ligase activity (H2A-K119 specific) (GO:0140862)